Coping with hypo-osmotic stress

Organism: Bacillus subtilis 168
Source: SubtiWiki functional category

Parent categories: Lifestyles > Coping with stress

Genes and their functions:
- mscL (BSU_36360): resistance to osmotic downshock, glycine betaine export
   product: large conductance mechanosensitive channel protein
   localization: cell membrane [PMID 19252899]
- yfkC (BSU_07940): resistance to osmotic downshock
   product: mechanosensitive channel, similar to MscS
   reaction: the yfkC-R42W gain of function variant converts yfkC to a glutamate exporter (in conjunction with plsC, accA, or accC mutations that result in reduced phospholipid bisynthesis) [PMID 33481774]
   localization: cell membrane [PMID 19252899]
- yhdY (BSU_09640): resistance to osmotic downshock
   product: mechanosensitive channel, similar to MscS
   localization: cell membrane (according to UniProt)
- ykuT (BSU_14210): resistance to osmotic downshock
   product: anion-selective mechanosensitive channel of small conductance
   localization: cell membrane [PMID 19252899]
